Enzymatic reactions of one class (part 8 of 12)
1269. [2-Cys peroxiredoxin] with hydroxylated L-cysteine = [2-Cys peroxiredoxin] with a disulfide bond + H2O
   enzyme: no enzyme assigned
   note: natural substrates
   ids: MetaCyc RXN-19954
1270. [RCR-type E3 ubiquitin transferase]-S-ubiquitinyl-L-cysteine + [protein]-L-threonine = [RCR-type E3 ubiquitin transferase]-L-cysteine + [protein]-3-O-ubiquitinyl-L-threonine
   enzyme: no enzyme assigned
   note: natural substrates, protein
   ids: MetaCyc RXN-19964
1271. GDP-alpha-D-mannose + 2-O-(beta-D-mannosyl)-bis(myo-inositol) 1,3'-phosphate = 2-O-(beta-D-mannosyl-(1rarr2)-beta-D-mannosyl)-bis(myo-inositol) 1,3'-phosphate + GDP + H+
   enzyme: no enzyme assigned
   note: natural substrates
   ids: MetaCyc RXN-19966
1272. 5'-triphospho-guanosine-ribonucleotide-[tRNAHis] + H2O = 5'-phospho-guanosine-ribonucleotide-[tRNAHis] + diphosphate + H+
   enzyme: no enzyme assigned
   note: natural substrates, nucleotide
   ids: MetaCyc RXN-19968
1273. intermediate IV = akuammicine + formate + H+
   enzyme: no enzyme assigned
   note: natural substrates, generic
   ids: MetaCyc RXN-19980
1274. intermediate I = intermediate III
   enzyme: no enzyme assigned
   note: natural substrates, generic
   ids: MetaCyc RXN-19986
1275. intermediate III + H2O = intermediate IV
   enzyme: no enzyme assigned
   note: natural substrates, generic
   ids: MetaCyc RXN-19987
1276. enterobactin + Fe3+ = iron(III)-enterobactin complex + H+
   enzyme: no enzyme assigned
   note: natural substrates
   ids: MetaCyc RXN-20002
1277. triglucosyl-enterobactin + Fe3+ = iron(III)-[triglucosyl-enterobactin] complex + H+
   enzyme: no enzyme assigned
   note: natural substrates
   ids: MetaCyc RXN-20015
1278. [reduced DsbC protein] + protein with incorrect disulfide bonds = [oxidized DsbC protein] + protein with reduced L-cysteine residues
   enzyme: no enzyme assigned
   note: In this reaction the DsbC disulfide isomerase acts to reduce a periplasmic protein that contains incorrect disulfide bonds; the product of the reaction 'a protein with reduced sulfide groups' then becomes available as a substrate for the thiol:disulfide oxidoreductase |FRAME: MONOMER0-4152 "DsbA"|.; natural substrates, generic, protein
   ids: MetaCyc RXN-20016
1279. [oxidized DsbC protein] + reduced thioredoxin 1 = [reduced DsbC protein] + oxidized thioredoxin 1
   enzyme: no enzyme assigned
   note: natural substrates, generic, protein
   ids: MetaCyc RXN-20017
1280. [reduced DsbG protein] + [protein]-S-hydroxy-L-cysteine = [oxidized DsbG protein] + [protein]-L-cysteine + H2O
   enzyme: no enzyme assigned
   note: natural substrates, generic, protein
   ids: MetaCyc RXN-20018
1281. [protein]-S-hydroxy-L-cysteine = [protein]-L-cysteine
   enzyme: no enzyme assigned
   note: natural substrates, protein
   ids: MetaCyc RXN-20019
1282. salmochelin S4 + Fe3+ = iron(III)-[diglucosyl-enterobactin] complex + H+
   enzyme: no enzyme assigned
   note: natural substrates
   ids: MetaCyc RXN-20020
1283. iron(III)-[N-(2,3-dihydroxybenzoyl)-L-serine trimer] complex + H2O + H+ = iron(III)-[(2,3-dihydroxybenzoylserine)2] complex + N-(2,3-dihydroxybenzoyl)-L-serine
   enzyme: no enzyme assigned
   note: natural substrates
   ids: MetaCyc RXN-20023
1284. iron(III)-[(2,3-dihydroxybenzoylserine)2] complex + H2O + H+ = iron(III)-[N-(2,3-dihydroxybenzoyl)-L-serine] complex + N-(2,3-dihydroxybenzoyl)-L-serine
   enzyme: no enzyme assigned
   note: natural substrates
   ids: MetaCyc RXN-20024
1285. [28S-rRNA] containing guanosine-adenosine pair = [28S-rRNA]-3'-adenosine-2,3'-cyclophosphate + 5'-hydroxy-guanosine-3'-[28S-rRNA]
   enzyme: no enzyme assigned
   note: natural substrates, generic, nucleotide
   ids: MetaCyc RXN-20032
1286. [28S-rRNA]-3'-adenosine-2,3'-cyclophosphate + H2O = [28S-rRNA]-3'-adenosine-3'-phosphate + H+
   enzyme: no enzyme assigned
   note: natural substrates, nucleotide
   ids: MetaCyc RXN-20033
1287. [pre-mRNA] containing guanosine-adenosine pair = [pre-mRNA]-3'-adenosine-2,3'-cyclophosphate + 5'-hydroxy-guanosine-3'-[pre-mRNA]
   enzyme: no enzyme assigned
   note: natural substrates, generic, nucleotide
   ids: MetaCyc RXN-20034
1288. [pre-mRNA]-3'-adenosine-2,3'-cyclophosphate + H2O = [pre-mRNA]-3'-adenosine-3'-phosphate + H+
   enzyme: no enzyme assigned
   note: natural substrates, nucleotide
   ids: MetaCyc RXN-20035
1289. glorin + H2O = N-propanoyl-gamma-L-glutamyl-L-orornithine-delta-lactam + ethanol + H+
   enzyme: no enzyme assigned
   note: natural substrates
   ids: MetaCyc RXN-20038
1290. N-propanoyl-gamma-L-glutamyl-L-orornithine-delta-lactam + H2O = gamma-L-glutamyl-L-orornithine-delta-lactam + propanoate
   enzyme: no enzyme assigned
   note: natural substrates
   ids: MetaCyc RXN-20039
1291. 8beta-hydroxy-germacra-1(10),4,11(13)-trien-12-oate + reduced [NADPH-hemoprotein reductase] + dioxygen = 6alpha,8beta-dihydroxy-germacra-1(10),4,11(13)-trien-12-oate + oxidized [NADPH-hemoprotein reductase] + H2O
   enzyme: no enzyme assigned
   note: natural substrates, generic, protein
   ids: MetaCyc RXN-20052
1292. FADH2 + electron-transfer quinone = FAD + electron-transfer quinol + H+
   enzyme: no enzyme assigned
   note: natural substrates
   ids: MetaCyc RXN-20072
1293. pyridine-N-oxide + H+ + e- = pyridine + H2O
   enzyme: no enzyme assigned
   note: natural substrates
   ids: MetaCyc RXN-20075
1294. 3-hydroxypropanal = 3-hydroxypropanal dimer
   enzyme: no enzyme assigned
   note: natural substrates
   ids: MetaCyc RXN-20077
1295. 3-hydroxypropanal = acrolein + H2O
   enzyme: no enzyme assigned
   note: natural substrates
   ids: MetaCyc RXN-20078
1296. 3-hydroxypropanal + H2O = 3-hydroxypropanal hydrate
   enzyme: no enzyme assigned
   note: natural substrates
   ids: MetaCyc RXN-20079
1297. 4beta-methyl-5alpha-cholest-7-en-3-one = 4alpha-methyl-5alpha-cholest-7-en-3-one
   enzyme: no enzyme assigned
   note: natural substrates
   ids: MetaCyc RXN-20094
1298. 3beta-hydroxy-4beta-methyl-5alpha-cholest-7-ene-4alpha-carboxylate + NADP+ = 4beta-methyl-5alpha-cholest-7-en-3-one + CO2 + NADPH
   enzyme: no enzyme assigned
   note: natural substrates
   ids: MetaCyc RXN-20095
1299. 3beta-hydroxy-4beta-methyl-5alpha-cholest-7-ene-4alpha-carboxylate + NAD+ = 4beta-methyl-5alpha-cholest-7-en-3-one + CO2 + NADH
   enzyme: no enzyme assigned
   note: natural substrates
   ids: MetaCyc RXN-20095_WOP
1300. 4,4-dimethyl-5alpha-cholest-7-en-3beta-ol + dioxygen + NADH + H+ = 4beta-hydroxymethyl-4alpha-methyl-5alpha-cholest-7-en-3beta-ol + H2O + NAD+
   enzyme: no enzyme assigned
   note: Requires cytochrome b5. Catalyzes 3 successive oxidations of 4,4-dimethyl-5α-cholest-7-en-3β-ol. Also acts on 4α-methyl-5α-cholest-7-en-3β-ol. The sterol can be based on cycloartenol as well as lanosterol. Formerly EC 1.14.99.16.; natural substrates
   ids: MetaCyc RXN-20096
1301. 4beta-hydroxymethyl-4alpha-methyl-5alpha-cholest-7-en-3beta-ol + NADH + dioxygen + H+ = 3beta-hydroxy-4alpha-methyl-5alpha-cholest-7-ene-4beta-carbaldehyde + NAD+ + H2O
   enzyme: no enzyme assigned
   note: natural substrates
   ids: MetaCyc RXN-20097
1302. 3beta-hydroxy-4alpha-methyl-5alpha-cholest-7-ene-4beta-carbaldehyde + NADH + dioxygen = 3beta-hydroxy-4alpha-methyl-5alpha-cholest-7-ene-4beta-carboxylate + NAD+ + H2O
   enzyme: no enzyme assigned
   note: natural substrates
   ids: MetaCyc RXN-20098
1303. 14-demethyllanosterol + dioxygen + NADH + H+ = 4beta-hydroxymethyl-4alpha-methyl-5alpha-cholesta-8,24-dien-3beta-ol + H2O + NAD+
   enzyme: no enzyme assigned
   note: Requires cytochrome b5. Catalyzes 3 successive oxidations of 4,4-dimethyl-5α-cholest-7-en-3β-ol. Also acts on 4α-methyl-5α-cholest-7-en-3β-ol. The sterol can be based on cycloartenol as well as lanosterol. Formerly EC 1.14.99.16.; natural substrates
   ids: MetaCyc RXN-20112
1304. 4beta-hydroxymethyl-4alpha-methyl-5alpha-cholesta-8,24-dien-3beta-ol + NADH + dioxygen + H+ = 4beta-formyl-4alpha-methyl-5alpha-cholesta-8,24-dien-3beta-ol + NAD+ + H2O
   enzyme: no enzyme assigned
   note: natural substrates
   ids: MetaCyc RXN-20113
1305. 4beta-formyl-4alpha-methyl-5alpha-cholesta-8,24-dien-3beta-ol + NADH + dioxygen = 4beta-carboxy-4alpha-methyl-5alpha-cholesta-8,24-dien-3beta-ol + NAD+ + H2O
   enzyme: no enzyme assigned
   note: natural substrates
   ids: MetaCyc RXN-20114
1306. 4,4-dimethyl-5alpha-cholesta-8-en-3beta-ol + dioxygen + NADH + H+ = 4beta-hydroxymethyl-4alpha-methyl-5alpha-cholesta-8-en-3beta-ol + H2O + NAD+
   enzyme: no enzyme assigned
   note: Requires cytochrome b5. Catalyzes 3 successive oxidations of 4,4-dimethyl-5α-cholest-7-en-3β-ol. Also acts on 4α-methyl-5α-cholest-7-en-3β-ol. The sterol can be based on cycloartenol as well as lanosterol. Formerly EC 1.14.99.16.; natural substrates
   ids: MetaCyc RXN-20120
1307. 4beta-hydroxymethyl-4alpha-methyl-5alpha-cholesta-8-en-3beta-ol + NADH + dioxygen + H+ = 4beta-formyl-4alpha-methyl-5alpha-cholesta-8-en-3beta-ol + NAD+ + H2O
   enzyme: no enzyme assigned
   note: natural substrates
   ids: MetaCyc RXN-20121
1308. 4beta-formyl-4alpha-methyl-5alpha-cholesta-8-en-3beta-ol + NADH + dioxygen = 4beta-carboxy-4alpha-methyl-5alpha-cholesta-8-en-3beta-ol + NAD+ + H2O
   enzyme: no enzyme assigned
   note: natural substrates
   ids: MetaCyc RXN-20122
1309. 30-oxolanosterol + reduced ferredoxin [iron-sulfur] cluster + dioxygen + H+ = 4,4-dimethyl-5-alpha-cholesta-8,14,24-trien-3-beta-ol + oxidized ferredoxin [iron-sulfur] cluster + H2O + formate
   enzyme: no enzyme assigned
   note: natural substrates, generic, protein
   ids: MetaCyc RXN-20129
1310. dioxygen + e- = superoxide
   enzyme: no enzyme assigned
   note: natural substrates
   ids: MetaCyc RXN-20147,RXN-20149
1311. [protein] S-acyl-L-cysteine + acetyl-CoA = 3-oxoacyl-CoA + [protein]-L-cysteine
   enzyme: no enzyme assigned
   note: natural substrates, generic, protein
   ids: MetaCyc RXN-20150
1312. [protein]-L-cysteine + acyl-CoA = [protein] S-acyl-L-cysteine + coenzyme A
   enzyme: no enzyme assigned
   note: natural substrates, generic, protein
   ids: MetaCyc RXN-20152
1313. acetyl-CoA + [protein]-L-cysteine = [protein] S-acetyl-L-cysteine + coenzyme A
   enzyme: no enzyme assigned
   note: natural substrates, protein
   ids: MetaCyc RXN-20154
1314. [protein] S-acetyl-L-cysteine + acetyl-CoA = acetoacetyl-CoA + [protein]-L-cysteine
   enzyme: no enzyme assigned
   note: natural substrates, protein
   ids: MetaCyc RXN-20155
1315. [disulfide-bond carrier protein] with reduced L-cysteine residues + [oxidized DsbB protein] = [disulfide-bond carrier protein] carrying a disulfide bond + [reduced DsbB protein]
   enzyme: no enzyme assigned
   note: natural substrates, generic, protein
   ids: MetaCyc RXN-20160
1316. (7R)-7-hydroxyluteothin = dehydroluteothin + H2O
   enzyme: no enzyme assigned
   note: natural substrates
   ids: MetaCyc RXN-20213
1317. deoxyspectinabilin + dioxygen + reduced ferredoxin [iron-sulfur] cluster + H+ = (7R)-7-hydroxydeoxyspectinabilin + H2O + oxidized ferredoxin [iron-sulfur] cluster
   enzyme: no enzyme assigned
   note: natural substrates, generic, polymer, protein
   ids: MetaCyc RXN-20239
1318. (7R)-7-hydroxydeoxyspectinabilin + dioxygen + reduced ferredoxin [iron-sulfur] cluster + H+ = spectinabilin + oxidized ferredoxin [iron-sulfur] cluster + H2O
   enzyme: no enzyme assigned
   note: natural substrates, generic, polymer, protein
   ids: MetaCyc RXN-20240
1319. Rif5 intermediate 1 + dioxygen + reduced ferredoxin [iron-sulfur] cluster + H+ = Rif5 intermediate 2 + H2O + oxidized ferredoxin [iron-sulfur] cluster
   enzyme: no enzyme assigned
   note: natural substrates, generic, protein
   ids: MetaCyc RXN-20249
1320. Rif5 intermediate 2 + dioxygen + reduced ferredoxin [iron-sulfur] cluster + H+ = Rif5 intermediate 3 + H2O + oxidized ferredoxin [iron-sulfur] cluster
   enzyme: no enzyme assigned
   note: natural substrates, generic, protein
   ids: MetaCyc RXN-20250
1321. Rif5 intermediate 3 + dioxygen + reduced ferredoxin [iron-sulfur] cluster + H+ = 25-O-deacetyl-27-O-demethylrifamycin S + CO2 + H2O + oxidized ferredoxin [iron-sulfur] cluster
   enzyme: no enzyme assigned
   note: natural substrates, generic, protein
   ids: MetaCyc RXN-20251
1322. rifamycin W + dioxygen + reduced ferredoxin [iron-sulfur] cluster + H+ = Rif5 intermediate 1 + H2O + oxidized ferredoxin [iron-sulfur] cluster
   enzyme: no enzyme assigned
   note: natural substrates, generic, protein
   ids: MetaCyc RXN-20252
1323. S-adenosyl-L-methionine + protostreptovaricin III = S-adenosyl-L-homocysteine + protostreptovaricin IV + H+
   enzyme: no enzyme assigned
   note: natural substrates
   ids: MetaCyc RXN-20263
1324. beta-carotene + dioxygen + NADH + H+ = (2S)-hydroxy-all-trans-beta-carotene + NAD+ + H2O
   enzyme: no enzyme assigned
   note: natural substrates
   ids: MetaCyc RXN-20330
1325. (2S)-hydroxy-all-trans-beta-carotene + dioxygen + NADH + H+ = (2S,2'S)-dihydroxy-all-trans-beta-carotene + NAD+ + H2O
   enzyme: no enzyme assigned
   note: natural substrates
   ids: MetaCyc RXN-20331
1326. (2Z,6E)-hedycaryol = elemol
   enzyme: no enzyme assigned
   note: natural substrates
   ids: MetaCyc RXN-20458
1327. cholesterol = diosgenin
   enzyme: no enzyme assigned
   note: natural substrates
   ids: MetaCyc RXN-20589
1328. [protein]-Nomega,N'omega-dimethyl-L-arginine + dioxygen + 2-oxoglutarate = [protein]-Nomega-methyl-L-arginine + succinate + CO2 + formaldehyde
   enzyme: no enzyme assigned
   note: natural substrates, protein
   ids: MetaCyc RXN-20591
1329. [protein]-Nomega-methyl-L-arginine + dioxygen + 2-oxoglutarate = [protein]-L-arginine + succinate + CO2 + formaldehyde
   enzyme: no enzyme assigned
   note: natural substrates, protein
   ids: MetaCyc RXN-20592
1330. [protein]-Nomega,Nomega-dimethyl-L-arginine + dioxygen + 2-oxoglutarate = [protein]-Nomega-methyl-L-arginine + succinate + CO2 + formaldehyde
   enzyme: no enzyme assigned
   note: natural substrates, protein
   ids: MetaCyc RXN-20593
1331. [histone H3] N6,N6,N6-trimethyl-L-lysine-79 + 2-oxoglutarate + dioxygen = [histone H3] N6,N6-dimethyl-L-lysine-79 + formaldehyde + succinate + CO2
   enzyme: no enzyme assigned
   note: natural substrates, protein
   ids: MetaCyc RXN-20626
1332. [histone H4] N6,N6,N6-trimethyl-L-lysine-20 + 2-oxoglutarate + dioxygen = [histone H4] N6,N6-dimethyl-L-lysine-20 + formaldehyde + succinate + CO2
   enzyme: no enzyme assigned
   note: natural substrates, protein
   ids: MetaCyc RXN-20627
1333. [histone H3] N6,N6-dimethyl-L-lysine-79 + 2-oxoglutarate + dioxygen = [histone H3] N6-methyl-L-lysine-79 + formaldehyde + succinate + CO2
   enzyme: no enzyme assigned
   note: natural substrates, protein
   ids: MetaCyc RXN-20632
1334. [histone H4] N6,N6-dimethyl-L-lysine-20 + 2-oxoglutarate + dioxygen = [histone H4] N6-methyl-L-lysine-20 + formaldehyde + succinate + CO2
   enzyme: no enzyme assigned
   note: natural substrates, protein
   ids: MetaCyc RXN-20633
1335. [histone H3] N6-methyl-L-lysine-27 + 2-oxoglutarate + dioxygen = [histone H3]-L-lysine-27 + formaldehyde + succinate + CO2
   enzyme: no enzyme assigned
   note: natural substrates, protein
   ids: MetaCyc RXN-20636
1336. ferroheme oP2 = ferroheme oP1 + H2O
   enzyme: no enzyme assigned
   note: natural substrates
   ids: MetaCyc RXN-20646
1337. ferroheme o = ferroheme oT + H2O
   enzyme: no enzyme assigned
   note: natural substrates
   ids: MetaCyc RXN-20647
1338. iodinated Bolton-Hunter reagent + ampicillin = iodinated Bolton and Hunter derivative of ampicillin + N-hydroxysuccinimide + H+
   enzyme: no enzyme assigned
   note: natural substrates, generic
   ids: MetaCyc RXN-20672
1339. 3-deoxy-D-arabino-heptulosonate 7-phosphate = 3-deoxy-D-arabino-heptulopyranuronate 7-phosphate
   enzyme: no enzyme assigned
   note: natural substrates
   ids: MetaCyc RXN-20673
1340. 3-deoxy-D-arabino-heptulopyranuronate 7-phosphate = 3-dehydroquinate + phosphate
   enzyme: no enzyme assigned
   note: natural substrates
   ids: MetaCyc RXN-20674
1341. reduced glutaredoxin + [2-Cys peroxiredoxin] with a disulfide bond = oxidized glutaredoxin + [2-Cys peroxiredoxin] with reduced L-cysteine residues
   enzyme: no enzyme assigned
   note: Peroxiredoxins (Prxs) are a ubiquitous family of antioxidant proteins. They can be divided into three classes: typical 2-Cys, atypical 2-Cys and 1-Cys peroxiredoxins |CITS: [12517450]|. The peroxidase reaction comprises two steps centred around a redox-active cysteine called the peroxidatic cysteine. All three peroxiredoxin classes have the first step in common, in which the peroxidatic cysteine attacks the peroxide substrate and is oxidized to S-hydroxycysteine (a sulfenic acid) (see mechanism). The second step of the peroxidase reaction, the regeneration of cysteine from S-hydroxycysteine, distinguishes the three peroxiredoxin classes. For typical 2-Cys Prxs, in the second step, the peroxidatic S-hydroxycysteine from one subunit is attacked by the 'resolving' cysteine located in the C-terminus of the second subunit, to form an intersubunit disulfide bond, which is then reduced by one of several cell-specific thiol-containing reductants (R'-SH) (e.g. thioredoxin, AhpF, tryparedoxin or AhpD), completing the catalytic cycle. In the atypical 2-Cys Prxs, both the peroxidatic cysteine and its resolving cysteine are in the same polypeptide, so their reaction forms an intrachain disulfide bond |CITS: [12517450]|. To recycle the disulfide, known atypical 2-Cys Prxs appear to use thioredoxin as an electron donor |CITS: [10751410]|. The 1-Cys Prxs conserve only the peroxidatic cysteine, so that its oxidized form is directly reduced to cysteine by the reductant molecule |CITS: [9587003]|.; natural substrates, generic
   ids: MetaCyc RXN-20688
1342. [lipoyl-carrier protein]-N6-[(R)-dihydrolipoyl]-L-lysine + [2-Cys peroxiredoxin] with a disulfide bond = [lipoyl-carrier protein]-N6-[(R)-lipoyl]-L-lysine + [2-Cys peroxiredoxin] with reduced L-cysteine residues
   enzyme: no enzyme assigned
   note: Peroxiredoxins (Prxs) are a ubiquitous family of antioxidant proteins. They can be divided into three classes: typical 2-Cys, atypical 2-Cys and 1-Cys peroxiredoxins |CITS: [12517450]|. The peroxidase reaction comprises two steps centred around a redox-active cysteine called the peroxidatic cysteine. All three peroxiredoxin classes have the first step in common, in which the peroxidatic cysteine attacks the peroxide substrate and is oxidized to S-hydroxycysteine (a sulfenic acid) (see mechanism). The second step of the peroxidase reaction, the regeneration of cysteine from S-hydroxycysteine, distinguishes the three peroxiredoxin classes. For typical 2-Cys Prxs, in the second step, the peroxidatic S-hydroxycysteine from one subunit is attacked by the 'resolving' cysteine located in the C-terminus of the second subunit, to form an intersubunit disulfide bond, which is then reduced by one of several cell-specific thiol-containing reductants (R'-SH) (e.g. thioredoxin, AhpF, tryparedoxin or AhpD), completing the catalytic cycle. In the atypical 2-Cys Prxs, both the peroxidatic cysteine and its resolving cysteine are in the same polypeptide, so their reaction forms an intrachain disulfide bond |CITS: [12517450]|. To recycle the disulfide, known atypical 2-Cys Prxs appear to use thioredoxin as an electron donor |CITS: [10751410]|. The 1-Cys Prxs conserve only the peroxidatic cysteine, so that its oxidized form is directly reduced to cysteine by the reductant molecule |CITS: [9587003]|.; natural substrates, generic, protein
   ids: MetaCyc RXN-20689
1343. oxidized [peroxiredoxin disulfide reductase] + NADH + H+ = reduced [peroxiredoxin disulfide reductase] + NAD+
   enzyme: no enzyme assigned
   note: natural substrates, generic, protein
   ids: MetaCyc RXN-20691
1344. [2-Cys peroxiredoxin] with a disulfide bond + reduced [peroxiredoxin disulfide reductase] = [2-Cys peroxiredoxin] with reduced L-cysteine residues + oxidized [peroxiredoxin disulfide reductase]
   enzyme: no enzyme assigned
   note: natural substrates, generic, protein
   ids: MetaCyc RXN-20692
1345. organic hydroperoxide + [1-Cys-peroxiredoxin]-L-cysteine = [1-Cys-peroxiredoxin]-S-hydroxy-L-cysteine + alcohol
   enzyme: no enzyme assigned
   note: natural substrates
   ids: MetaCyc RXN-20694
1346. [1-Cys-peroxiredoxin]-S-hydroxy-L-cysteine + [glutathione-S-transferase]-(glutathion-S-yl)-L-cysteine + reduced two electron carrier = [1-Cys-peroxiredoxin]-(glutathion-S-yl)-L-cysteine + [glutathione-S-transferase]-L-cysteine + H2O + oxidized electron carrier
   enzyme: no enzyme assigned
   note: natural substrates, generic, protein
   ids: MetaCyc RXN-20695
1347. [1-Cys-peroxiredoxin]-(glutathion-S-yl)-L-cysteine + glutathione = [1-Cys-peroxiredoxin]-L-cysteine + glutathione disulfide
   enzyme: no enzyme assigned
   note: natural substrates
   ids: MetaCyc RXN-20696
1348. [glutathione-S-transferase]-L-cysteine + glutathione + oxidized electron carrier = [glutathione-S-transferase]-(glutathion-S-yl)-L-cysteine + reduced two electron carrier
   enzyme: no enzyme assigned
   note: natural substrates, generic, protein
   ids: MetaCyc RXN-20697
1349. parathion + dioxygen + reduced [NADPH-hemoprotein reductase] = paraoxon + H2O + hydrogen sulfide + oxidized [NADPH-hemoprotein reductase]
   enzyme: no enzyme assigned
   note: Several drug-metabolizing cytochromes P450 catalyze the conversion of |FRAME: PARATHION| to |FRAME: PARAOXON| |CITS: [20573718]|.; natural substrates, generic, protein
   ids: MetaCyc RXN-20736
1350. desferrioxamine B + Fe3+ = ferrioxamine B + H+
   enzyme: no enzyme assigned
   note: natural substrates
   ids: MetaCyc RXN-20797
1351. [tubulin]-gamma-L-glutamyl-L-glutamate + ATP + L-glutamate = [tubulin]-(alpha-glutamyl-gamma-L-glutamyl)-L-glutamate + ADP + phosphate + H+
   enzyme: no enzyme assigned
   note: natural substrates
   ids: MetaCyc RXN-20881
1352. [tubulin]-(alpha-glutamyl-gamma-L-glutamyl)-L-glutamate + ATP + L-glutamate =  [tubulin]-(gamma-(poly-alpha-L-glutamyl)-L-glutamyl)-L-glutamate + ADP + phosphate + H+
   enzyme: no enzyme assigned
   note: natural substrates, generic, polymer
   ids: MetaCyc RXN-20882
1353. lavandulyl diphosphate + H2O = lavandulol + diphosphate
   enzyme: no enzyme assigned
   note: natural substrates
   ids: MetaCyc RXN-20924
1354. dipicolinate = 2,3-dihydroxypicolinate
   enzyme: no enzyme assigned
   note: Not much is known about the degradation of |FRAME: CPD-4841|. A 1990 study has shown that the compound can be transformed by aerobic marine bacteria to |FRAME: CPD-22553|, which was then photolyzed with a half-life of 100 minutes. The details of this degradation process are not known |CITS: [16348188]|.; natural substrates
   ids: MetaCyc RXN-20925
1355. dipicolinate + H2O + H+ = propanoate + acetate + ammonium + CO2
   enzyme: no enzyme assigned
   note: A Gram-negative, non-sporeforming strictly anaerobic marine bacterium was reported to utilize |FRAME: CPD-4841| as sole source of carbon, energy, and nitrogen, fermenting it to acetate, propionate, ammonia, and 2 molecules of CO2 |CITS: [1368138]|.; natural substrates
   ids: MetaCyc RXN-20926
1356. 3-dehydrolevoglucosan + H2O = 3-dehydro-D-glucopyranose
   enzyme: no enzyme assigned
   note: natural substrates
   ids: MetaCyc RXN-20953
1357. 3-aci-nitropropanoate = 3-nitropropanoate
   enzyme: no enzyme assigned
   note: A physiological pH these two compounds exist in equilibrium with a pKa of 9.1 |CITS: [23893873]|.; natural substrates
   ids: MetaCyc RXN-20989
1358. N-terminal L-cysteinyl-[YedK-protein] + single stranded DNA with ring-opened apurinic/apyrimidinic site = single stranded DNA-YedK thiazolidine linkage + H2O
   enzyme: no enzyme assigned
   note: The reaction is irreversible.; natural substrates, nucleotide, protein
   ids: MetaCyc RXN-21016
1359. roxarsone (III) + H+ = roxarsone (III) + H+
   enzyme: no enzyme assigned
   note: natural substrates
   ids: MetaCyc RXN-21022
1360. [arsenate reductase]-L-cysteine + arsenate + H+ = thiarsahydroxy-[arsenate reductase] + H2O
   enzyme: no enzyme assigned
   note: natural substrates, generic, protein
   ids: MetaCyc RXN-21024
1361. thiarsahydroxy-[arsenate reductase] + glutathione + H+ = S-glutathionyl-thiarsahydroxy-[arsenate reductase] + H2O
   enzyme: no enzyme assigned
   note: natural substrates, generic, protein
   ids: MetaCyc RXN-21025
1362. S-glutathionyl-thiarsahydroxy-[arsenate reductase] + reduced glutaredoxin = S-arsorososulfanethiol-[arsenate reductase] + [glutaredoxin]-glutathione disulfide + H2O
   enzyme: no enzyme assigned
   note: natural substrates, generic, protein
   ids: MetaCyc RXN-21026
1363. S-arsorososulfanethiol-[arsenate reductase] + H2O = [arsenate reductase]-L-cysteine + arsenite + H+
   enzyme: no enzyme assigned
   note: natural substrates, generic, protein
   ids: MetaCyc RXN-21027
1364. 1-piperideine-2-carboxylate + H+ = 1,4,5,6-tetrahydropyridine-2-carboxylate
   enzyme: no enzyme assigned
   note: natural substrates
   ids: MetaCyc RXN-21031
1365. phosphoenolpyruvate + [HPr]-L-histidine = [HPr protein]-Npi-phospho-L-histidine + pyruvate
   enzyme: no enzyme assigned
   note: natural substrates, protein
   ids: MetaCyc RXN-21080
1366. 7-carboxymellein + phenylalanyl-[L-phenylalanyl-carrier protein] = ochratoxin B + holo-[L-phenylalanyl-carrier protein] + H+
   enzyme: no enzyme assigned
   note: natural substrates, protein
   ids: MetaCyc RXN-21098
1367. precolibactin 1491 = precolibactin 16a + N-myristoyl-D-asparagine + H2O + H+
   enzyme: no enzyme assigned
   note: natural substrates
   ids: MetaCyc RXN-21103
1368. cycloartanol + dioxygen + ferrocytochrome b5 + H+ = (3beta,9beta)-4alpha-demethyl-4alpha-methylhydroxy-9,19-cyclolanost-3-ol + H2O + ferricytochrome b5
   enzyme: no enzyme assigned
   note: natural substrates, protein
   ids: MetaCyc RXN-21159
1369. (3beta,9beta)-4alpha-demethyl-4alpha-methylhydroxy-9,19-cyclolanost-3-ol + ferrocytochrome b5 + dioxygen + H+ = (3beta,9beta)-4alpha-demethyl-4alpha-formyl-9,19-cyclolanost-3-ol + ferricytochrome b5 + H2O
   enzyme: no enzyme assigned
   note: natural substrates, protein
   ids: MetaCyc RXN-21160
1370. (3beta,9beta)-4alpha-demethyl-4alpha-formyl-9,19-cyclolanost-3-ol + dioxygen + ferrocytochrome b5 + H+ = (3beta,9beta)-4alpha-demethyl-4alpha-carboxy-9,19-cyclolanost-3-ol + H2O + ferricytochrome b5
   enzyme: no enzyme assigned
   note: natural substrates, protein
   ids: MetaCyc RXN-21161
1371. 4alpha-methyl-5alpha-cholest-7-en-3beta-ol + ferrocytochrome b5 + dioxygen + H+ = 4alpha-methylhydroxy-5alpha-cholest-7-en-3beta-ol + ferricytochrome b5 + H2O
   enzyme: no enzyme assigned
   note: natural substrates, protein
   ids: MetaCyc RXN-21162
1372. 4alpha-methylhydroxy-5alpha-cholest-7-en-3beta-ol + ferrocytochrome b5 + dioxygen + H+ = 4alpha-formyl-5alpha-cholest-7-en-3beta-ol + ferricytochrome b5 + H2O
   enzyme: no enzyme assigned
   note: natural substrates, protein
   ids: MetaCyc RXN-21163
1373. 4alpha-formyl-5alpha-cholest-7-en-3beta-ol + ferrocytochrome b5 + dioxygen + H+ = 4alpha-carboxy-5alpha-cholest-7-en-3beta-ol + ferricytochrome b5 + H2O
   enzyme: no enzyme assigned
   note: natural substrates, protein
   ids: MetaCyc RXN-21164
1374. 4alpha,14alpha-dimethyl-5alpha-cholesta-8,24-dien-3beta-ol + dioxygen + reduced [NADPH-hemoprotein reductase] = 4alpha-methyl-14alpha-hydroxymethyl-5alpha-cholesta-8,24-dien-3beta-ol + H2O + oxidized [NADPH-hemoprotein reductase]
   enzyme: no enzyme assigned
   note: natural substrates, generic, protein
   ids: MetaCyc RXN-21165
1375. 4alpha-methyl-14alpha-hydroxymethyl-5alpha-cholesta-8,24-dien-3beta-ol + dioxygen + reduced [NADPH-hemoprotein reductase] = 14alpha-formyl-4alpha-methyl-5alpha-cholesta-8,24-dien-3beta-ol + H2O + oxidized [NADPH-hemoprotein reductase]
   enzyme: no enzyme assigned
   note: natural substrates, generic, protein
   ids: MetaCyc RXN-21166
1376. 14alpha-formyl-4alpha-methyl-5alpha-cholesta-8,24-dien-3beta-ol + dioxygen + reduced [NADPH-hemoprotein reductase] = 4alpha-methyl-5alpha-cholesta-8,14,24-trien-3beta-ol + formate + H2O + oxidized [NADPH-hemoprotein reductase] + H+
   enzyme: no enzyme assigned
   note: natural substrates, generic, protein
   ids: MetaCyc RXN-21167
1377. 4alpha,14alpha-dimethyl-cholesta-8-enol + dioxygen + reduced [NADPH-hemoprotein reductase] = 4alpha-hydroxymethyl-14alpha-methyl-cholesta-8-enol + H2O + oxidized [NADPH-hemoprotein reductase]
   enzyme: no enzyme assigned
   note: natural substrates, generic, protein
   ids: MetaCyc RXN-21168
1378. 4alpha-hydroxymethyl-14alpha-methyl-cholesta-8-enol + dioxygen + reduced [NADPH-hemoprotein reductase] = 4alpha-formyl-14alpha-methyl-cholesta-8-enol + H2O + oxidized [NADPH-hemoprotein reductase]
   enzyme: no enzyme assigned
   note: natural substrates, generic, protein
   ids: MetaCyc RXN-21169
1379. 4alpha-formyl-14alpha-methyl-cholesta-8-enol + dioxygen + reduced [NADPH-hemoprotein reductase] = 4alpha-methyl-cholesta-8,14-dienol + formate + H2O + oxidized [NADPH-hemoprotein reductase] + H+
   enzyme: no enzyme assigned
   note: natural substrates, generic, protein
   ids: MetaCyc RXN-21170
1380. colibactin + H2O = colibactin with hydrolized cyclopropane groups
   enzyme: no enzyme assigned
   note: natural substrates
   ids: MetaCyc RXN-21171
1381. 1-amino-2-phosphorylethylphosphonate = 1-aminoethenylphosphonate + phosphate
   enzyme: no enzyme assigned
   note: natural substrates
   ids: MetaCyc RXN-21172
1382. 1-aminoethenylphosphonate = hydrogen ethanimidoylphosphonate
   enzyme: no enzyme assigned
   note: natural substrates
   ids: MetaCyc RXN-21173
1383. hydrogen ethanimidoylphosphonate + H2O + H+ = hydrogen acetylphosphonate + ammonium
   enzyme: no enzyme assigned
   note: natural substrates
   ids: MetaCyc RXN-21174
1384. 6,7-dihydropteridine = 7,8-dihydropteridine
   enzyme: no enzyme assigned
   note: |FRAME: 78-Dihydropteridines| is a more stable tautomeric form than |FRAME: 67-DIHYDROPTERIDINE|, and thus the latter slowly converts to the former.; natural substrates
   ids: MetaCyc RXN-21230
1385. formaldehyde + mycofactocinone + H2O = formate + mycofactocinol + H+
   enzyme: no enzyme assigned
   note: natural substrates
   ids: MetaCyc RXN-21248
1386. pyrimidine base lesion in DNA + H2O = 5'-phospho-[DNA] + [DNA]-nucleotide-3'-phosphate + 4-oxo-2-pentenal + modified nucleobase
   enzyme: no enzyme assigned
   note: Excision of the nucleobase lesion is a two-step process and involves formation of an enzyme-substrate Schiff base intermediate; subsequent DNA strand nicking occurs via a β,δ-elimination leaving a 3'-terminal phosphate and a 5'-terminal phosphate. This reaction is catalysed by the Nei family of bifunctional DNA glycosylases.; natural substrates, nucleotide, protein
   ids: MetaCyc RXN-21250
1387. 5'-deoxyribose-5-phosphate-[DNA] = 5'-phospho-[DNA] + 4-hydroxy-2-pentenal-5-phosphate + H+
   enzyme: no enzyme assigned
   note: natural substrates, nucleotide
   ids: MetaCyc RXN-21279
1388. 3-(methylamino)-2-oxopropanoate + aminated amino group donor = 3-(methylamino)-L-alanine + deaminated amino group donor
   enzyme: no enzyme assigned
   note: natural substrates, generic
   ids: MetaCyc RXN-21301
1389. (2S)-2-(carboxyamino)-3-(methylamino)propanoate + H+ = 3-(methylamino)-L-alanine + CO2
   enzyme: no enzyme assigned
   note: natural substrates
   ids: MetaCyc RXN-21302
1390. 1-methyl-2-oxoimidazolidine-4-carboxylate + H2O = (2S)-2-(carboxyamino)-3-(methylamino)propanoate + H+
   enzyme: no enzyme assigned
   note: natural substrates
   ids: MetaCyc RXN-21303
1391. 3-[4-(propan-2-yl)phenyl]urea + H2O = 4-(propan-2-yl)aniline + carbamate + H+
   enzyme: no enzyme assigned
   note: natural substrates
   ids: MetaCyc RXN-21355
1392. 3-hydroxypropenoate = 3-oxopropanoate
   enzyme: no enzyme assigned
   note: natural substrates
   ids: MetaCyc RXN-21381
1393. ferruginol + reduced [NADPH-hemoprotein reductase] + dioxygen = pisiferol + oxidized [NADPH-hemoprotein reductase] + H2O
   enzyme: no enzyme assigned
   note: natural substrates, generic, protein
   ids: MetaCyc RXN-21384
1394. pisiferol + reduced [NADPH-hemoprotein reductase] + dioxygen = 20-oxoferruginol + oxidized [NADPH-hemoprotein reductase] + H2O
   enzyme: no enzyme assigned
   note: natural substrates, generic, protein
   ids: MetaCyc RXN-21387
1395. 20-oxoferruginol + reduced [NADPH-hemoprotein reductase] + dioxygen = 11-hydroxyabieta-8,11,13-trien-20-oate + oxidized [NADPH-hemoprotein reductase] + H2O + H+
   enzyme: no enzyme assigned
   note: natural substrates, generic, protein
   ids: MetaCyc RXN-21388
1396. dehydrotomatidine + NADP+ = tomatid-5-en-3-one + NADPH + H+
   enzyme: no enzyme assigned
   note: natural substrates
   ids: MetaCyc RXN-21389
1397. tomatid-5-en-3-one = tomatid-4-en-3-one
   enzyme: no enzyme assigned
   note: natural substrates
   ids: MetaCyc RXN-21390
1398. menaquinone-9 + H+ + e- = menaquinol-9
   enzyme: no enzyme assigned
   note: natural substrates
   ids: MetaCyc RXN-21404,RXN-21413
1399. (E)-(4-aminobutylidene)(3-aminopropyl)amine + H2O = 4-aminobutanal + propane-1,3-diamine
   enzyme: no enzyme assigned
   note: natural substrates
   ids: MetaCyc RXN-21433
1400. 4-aminobutanal + putrescine + NADH + H+ = sym-homospermidine + H2O + NAD+
   enzyme: no enzyme assigned
   note: natural substrates
   ids: MetaCyc RXN-21434
1401. putrescine + NAD+ = 4-iminobutan-1-amine + NADH + H+
   enzyme: no enzyme assigned
   note: natural substrates
   ids: MetaCyc RXN-21435
1402. 4-iminobutan-1-amine + H2O = 4-aminobutanal + ammonium
   enzyme: no enzyme assigned
   note: natural substrates
   ids: MetaCyc RXN-21436
1403. 4-aminobutanal + cadaverine + NADH + H+ = N-(4-aminobutyl)-cadaverine + H2O + NAD+
   enzyme: no enzyme assigned
   note: natural substrates
   ids: MetaCyc RXN-21437
1404. 1-tuberculosinyladenosine = N6-tuberculosinyladenosine + H+
   enzyme: no enzyme assigned
   note: natural substrates
   ids: MetaCyc RXN-21439
1405. oxidized cytochrome c2 + e- = reduced cytochrome c2
   enzyme: no enzyme assigned
   note: natural substrates, generic, protein
   ids: MetaCyc RXN-21440
1406. CO2 + H+ + e- = carbon monoxide + H2O
   enzyme: no enzyme assigned
   note: natural substrates
   ids: MetaCyc RXN-21451
1407. oxidized cytochrome cm552 + e- = reduced cytochrome cm552
   enzyme: no enzyme assigned
   note: natural substrates, generic, protein
   ids: MetaCyc RXN-21453
1408. 3-oxochol-4-en-24-oate = 3-oxo-23,24-bisnorchol-4-en-22-oate
   enzyme: no enzyme assigned
   note: natural substrates
   ids: MetaCyc RXN-21461
1409. 3-oxo-23,24-bisnorchol-4-en-22-oate = androstenedione
   enzyme: no enzyme assigned
   note: natural substrates
   ids: MetaCyc RXN-21462
1410. 17-hydroxyandrostan-1,3-dione + H2O = 17-hydroxy-1-oxo-2,3-secoandrostan-3-oate + H+
   enzyme: no enzyme assigned
   note: natural substrates
   ids: MetaCyc RXN-21488
1411. aldehydo-D-apiose = D-apiofuranose
   enzyme: no enzyme assigned
   note: natural substrates
   ids: MetaCyc RXN-21521

Pathway: Reactions of EC class no EC number outside named pathways (BKMS-react)